MNXR131425: flavonol 3-sulfotransferase

Reaction: adenosine 3',5'-bisphosphate + Kaempferol 3-O-sulfate = 3'-phosphoadenylyl sulfate + kaempferol + H(+)
Mass and charge balanced.
Compounds:
- adenosine 3',5'-bisphosphate (MNXM1103458; chebi:58343), C10H11N5O10P2, charge -4, SMILES NC1=NC=NC2=C1N=CN2[C@@H]1O[C@H](COP(=O)([O-])[O-])[C@@H](OP(=O)([O-])[O-])[C@H]1O
- Kaempferol 3-O-sulfate (MNXM18802; chebi:193271), C15H10O9S, charge 0, SMILES O=C1C(OS(=O)(=O)O)=C(C2=CC=C(O)C=C2)OC2=C1C(O)=CC(O)=C2
- 3'-phosphoadenylyl sulfate (MNXM1104555; chebi:58339), C10H11N5O13P2S, charge -4, SMILES NC1=NC=NC2=C1N=CN2[C@@H]1O[C@H](COP(=O)([O-])OS(=O)(=O)[O-])[C@@H](OP(=O)([O-])[O-])[C@H]1O
- kaempferol (MNXM1672; chebi:58573), C15H9O6, charge -1, SMILES O=C1C([O-])=C(C2=CC=C(O)C=C2)OC2=C1C(O)=CC(O)=C2
- H(+) (MNXM1; mnx:PROTON), H, charge 1, SMILES [H+]
EC numbers: 2.8.2.25 (flavonol 3-sulfotransferase)

The same reaction in each source database:
- SABIO-RK 12653: 3'-Phosphoadenylyl sulfate + Kaempferol = Adenosine 3',5'-bisphosphate + Kaempferol 3-sulfate
